KCND3 (potassium voltage-gated channel subfamily D member 3)
Homo sapiens, PhosphoSitePlus regulatory sites

Protein type: Channel, potassium; Membrane protein, integral; Membrane protein, multi-pass
UniProt: Q9UK17

Modified sites with a known effect (3):
- Y108 phosphorylation: GKLHYPRyECISAYD | domain BTB_2 | function: activity, induced | note: positive regulation of Kv4.3 channel and cellular electrical activity | PMID 22198508
- Y136 phosphorylation: GDCCYEEyKDRKREN | function: activity, induced | note: positive regulation of Kv4.3 channel and cellular electrical activity | PMID 22198508
- T504 phosphorylation: LLSVRTStIKNHEFI | domain DUF3399 | function: activity, inhibited | PMID 28919864
